Glycan: (Gal)2 (Glc)1 (GlcNAc)1 (P)1
KEGG glycan G12316

## Properties
* Mass: 787.6
* Composition: (Gal)2 (Glc)1 (GlcNAc)1 (P)1

## Cross-references
* CCSD
* GlyTouCan: G48059CD
* JCGGDB: JCGG-STR003636
